Organism: Homo sapiens
Source: UniProt family, family

Members (5):
- RIMBP2, RIMBP3, RIMBP3B, RIMBP3C, TSPOAP1

Category: RIMBP